RHEA:53668: (1R,4R,5S)-(-)-guaia-6,10(14)-diene synthase

Enzyme classification: EC 4.2.3.165, (1R,4R,5S)-(-)-guaia-6,10(14)-diene synthase
Equation: (2E,6E)-farnesyl diphosphate = (1R,4R,5S)-(-)-guaia-6,10(14)-diene + diphosphate
Left side:
- (2E,6E)-farnesyl diphosphate [2-trans,6-trans-farnesyl diphosphate(3−)]: CHEBI:175763; formula C15H25O7P2, charge -3; SMILES CC(C)=CCC/C(C)=C/CC/C(C)=C/COP(=O)([O-])OP(=O)([O-])[O-]
Right side:
- (1R,4R,5S)-(-)-guaia-6,10(14)-diene [(1R,4R,5S)-(−)-guaia-6,10(14)-diene]: CHEBI:137563; formula C15H24, charge 0; SMILES C=C1CCC(C(C)C)=C[C@@H]2[C@H](C)CC[C@@H]12
- diphosphate [diphosphate(3−)]: CHEBI:33019; formula HO7P2, charge -3; SMILES O=P([O-])([O-])OP(=O)([O-])O
Reaction SMILES (left to right): CC(C)=CCC/C(C)=C/CC/C(C)=C/COP(=O)([O-])OP(=O)([O-])[O-]>>[H][C@@]12CC[C@@H](C)[C@@]1([H])C=C(C(C)C)CCC2=C.O=P([O-])([O-])OP(=O)([O-])O
Status: approved, chemically balanced.
Cross-references: MetaCyc RXN-18792; KEGG R11830

Enzymes curated in Swiss-Prot (2 proteins, 2 organisms):
- Fusarium mangiferae (Mango malformation disease fungus): FMAN_14887, (1R,4R,5S)-(-)-guaia-6,10(14)-diene synthase (A0A1L7U8F2; experimental; PMID:27294564)
- Fusarium proliferatum (strain ET1) (Orchid endophyte fungus): FPRO_15464, (1R,4R,5S)-(-)-guaia-6,10(14)-diene synthase (A0A1L7VZE7; experimental; PMID:27294564)

Literature: PMID:27294564
